MNXR115103: N-acetyllactosaminide beta-1,3-N-acetylglucosaminyltransferase

Reaction: UDP + an N-acetyl-beta-D-glucosaminyl-(1->3)-beta-D-galactosyl-(1->4)-N-acetyl-beta-D-glucosaminyl derivative = UDP-N-acetyl-alpha-D-glucosamine + a beta-D-galactosyl-(1->4)-N-acetyl-beta-D-glucosaminyl derivative
Not balanced or not checked.
Compounds:
- UDP (MNXM1102128; chebi:58223), C9H11N2O12P2, charge -3, SMILES O=C1C=CN([C@@H]2O[C@H](COP(=O)([O-])OP(=O)([O-])[O-])[C@@H](O)[C@H]2O)C(=O)N1
- an N-acetyl-beta-D-glucosaminyl-(1->3)-beta-D-galactosyl-(1->4)-N-acetyl-beta-D-glucosaminyl derivative (MNXM730725; chebi:134090), C22H37N2O16*, charge 0, SMILES [*]O[C@@H]1O[C@H](CO)[C@@H](O[C@@H]2O[C@H](CO)[C@H](O)[C@H](O[C@@H]3O[C@H](CO)[C@@H](O)[C@H](O)[C@H]3NC(C)=O)[C@H]2O)[C@H](O)[C@H]1NC(C)=O
- UDP-N-acetyl-alpha-D-glucosamine (MNXM1104529; chebi:57705), C17H25N3O17P2, charge -2, SMILES CC(=O)N[C@H]1[C@@H](OP(=O)([O-])OP(=O)([O-])OC[C@H]2O[C@@H](N3C=CC(=O)NC3=O)[C@H](O)[C@@H]2O)O[C@H](CO)[C@@H](O)[C@@H]1O
- a beta-D-galactosyl-(1->4)-N-acetyl-beta-D-glucosaminyl derivative (MNXM730686; chebi:133507), C14H24NO11*, charge 0, SMILES [*]O[C@@H]1O[C@H](CO)[C@@H](O[C@@H]2O[C@H](CO)[C@H](O)[C@H](O)[C@H]2O)[C@H](O)[C@H]1NC(C)=O
EC numbers: 2.4.1.149 (N-acetyllactosaminide beta-1,3-N-acetylglucosaminyltransferase)

The same reaction in each source database:
- MetaCyc 2.4.1.149-RXN: UDP-N-acetyl-alpha-D-glucosamine + a type 2 histo-blood group antigen precursor disaccharide => an N-acetyl-beta-D-glucosaminyl-(1,3)-beta-D-galactosyl-(1,4)-N-acetyl-beta-D-glucosaminyl-R + H+ + UDP
- Rhea 14389: a beta-D-galactosyl-(1->4)-N-acetyl-beta-D-glucosaminyl derivative + UDP-N-acetyl-alpha-D-glucosamine = an N-acetyl-beta-D-glucosaminyl-(1->3)-beta-D-galactosyl-(1->4)-N-acetyl-beta-D-glucosaminyl derivative + UDP + H(+)
